RHEA:45488: phycobiliprotein cysteine-84 phycobilin lyase

Enzyme classification: EC 4.4.1.29, phycobiliprotein cysteine-84 phycobilin lyase
Equation: phycocyanobilin-L-cysteinyl(84)-[C-phycocyanin beta-subunit] = apo-L-cysteinyl(84)-[C-phycocyanin beta-subunit] + (2R,3E)-phycocyanobilin
Left side:
- phycocyanobilin-L-cysteinyl(84)-[C-phycocyanin beta-subunit]: GENERIC:11236; reactive part S-3-[(2R)-phycocyanobilin]-L-cysteine residue (CHEBI:85280, position 84)
Right side:
- apo-L-cysteinyl(84)-[C-phycocyanin beta-subunit]: GENERIC:11227; reactive part L-cysteine residue (CHEBI:29950, position 84)
- (2R,3E)-phycocyanobilin [(3E)-phycocyanobilin(2−)]: CHEBI:85275; formula C33H36N4O6, charge -2; SMILES C/C=C1C(=C/C2=N/C(=C\c3[nH]c(/C=C4\NC(=O)C(CC)=C4C)c(C)c3CCC(=O)[O-])C(CCC(=O)[O-])=C2C)/NC(=O)[C@@H]/1C
Reaction SMILES (left to right): *N[C@@H](CS[C@@H](C)[C@@]1([H])/C(=C/C2=N/C(=C\C3=C(CCC(=O)[O-])C(C)=C(/C=C4\NC(=O)C(CC)=C4C)N3)C(CCC(=O)[O-])=C2C)NC(=O)[C@@H]1C)C(*)=O>>*N[C@@H](CS)C(*)=O.C/C=C1C(=C/C2=N/C(=C\C3=C(CCC(=O)[O-])C(C)=C(/C=C4\NC(=O)C(CC)=C4C)N3)C(CCC(=O)[O-])=C2C)/NC(=O)[C@@H]/1C
Status: approved, chemically balanced.
Cross-references: MetaCyc RXN-15991
Comment: The position Cys84 refers to the Anabaena sp. protein. In other organisms the number can vary slightly.

Enzymes curated in Swiss-Prot (10 proteins, 8 organisms):
- Nostoc sp. (strain PCC 7120 / SAG 25.82 / UTEX 2576): cpcS1, Phycocyanobilin lyase CpcS 1 (Q8YZ70; physiological direction right-to-left; experimental; PMID:16452471, PMID:17895251, PMID:19864423)
- Picosynechococcus sp. (strain ATCC 27264 / PCC 7002 / PR-6) (Agmenellum quadruplicatum): cpcS1, Phycocyanobilin lyase subunit CpcS (A8HTM2; physiological direction right-to-left; experimental; PMID:18199753, PMID:18199754); cpcU, Phycocyanobilin lyase subunit CpcU (A8HTN2; physiological direction right-to-left; experimental; PMID:18199753, PMID:18199754)
- Gracilaria tenuistipitata var. liui (Red alga): cpcS, Chromophore lyase CpcS/CpeS homolog (Q6B8Q1; curator inference)
- Paulinella chromatophora (Freshwater filose amoeba): cpcS1, Chromophore lyase CpcS 1 (B1X3S1; curator inference; PMID:18356055); cpcS2, Chromophore lyase CpcS 2 (B1X559; curator inference; PMID:18356055)
- Porphyra purpurea (Red seaweed) (Ulva purpurea): cpcS, Chromophore lyase CpcS/CpeS homolog (P51235; curator inference)
- Pyropia yezoensis (Susabi-nori) (Porphyra yezoensis): cpcS, Chromophore lyase CpcS/CpeS homolog (Q1XDQ2; curator inference)
- Synechocystis sp. (strain ATCC 27184 / PCC 6803 / Kazusa): cpcS2, Phycocyanobilin lyase CpcS 2 (P73092; curator inference; PMID:25791490)
- Thermosynechococcus vestitus (strain NIES-2133 / IAM M-273 / BP-1): cpcS, Phycocyanobilin lyase CpcS (Q8DI91; physiological direction right-to-left; curator inference; PMID:24215428)

Literature: PMID:16452471, PMID:18199753, PMID:19864423, PMID:17726096
